D-arginase
Rhea reaction RHEA:12901

Enzyme classification: EC 3.5.3.10, D-arginase
Equation: D-arginine + H2O = D-ornithine + urea
Participants:
- D-arginine [D-argininium(1+)]: CHEBI:32689; formula C6H15N4O2, charge 1; SMILES NC(=[NH2+])NCCC[C@@H]([NH3+])C(=O)[O-]
- H2O [water]: CHEBI:15377; formula H2O, charge 0; SMILES O
- D-ornithine [D-ornithinium(1+)]: CHEBI:57668; formula C5H13N2O2, charge 1; SMILES [NH3+]CCC[C@@H]([NH3+])C(=O)[O-]
- urea: CHEBI:16199; formula CH4N2O, charge 0; SMILES NC(N)=O
Reaction SMILES (left to right): NC(=[NH2+])NCCC[C@@H]([NH3+])C(=O)[O-].[H]O[H]>>[NH3+]CCC[C@@H]([NH3+])C(=O)[O-].NC(N)=O
Status: approved, chemically balanced.
Gene Ontology function: GO:0047817 D-arginase activity
Cross-references: MetaCyc D-ARGINASE-RXN; KEGG R02458

Literature: PMID:12761196
